Ferric Compounds
organism not stated, Comparative Toxicogenomics Database, MeSH D005290

Ferric Compounds binds to protein:
- ZFP36 (PMID 17087518)

Interactions in context:
- [Hydrogen Peroxide co-treated with Ferric Compounds] results in increased oxidation of PTH protein (PMID 19455640)
